MNXR202931: reaction in the MetaNetX namespace

Reaction: 1-hexadecanoyl-2-(9Z-octadecenoyl)-sn-glycero-3-phosphocholine + H2O = H(+) + phosphocholine + 1-hexadecanoyl-2-(9Z-octadecenoyl)-sn-glycerol
Mass and charge balanced.
Compounds:
- 1-hexadecanoyl-2-(9Z-octadecenoyl)-sn-glycero-3-phosphocholine (MNXM1108429; chebi:73001), C42H82NO8P, charge 0, SMILES CCCCCCCC/C=C\CCCCCCCC(=O)O[C@H](COC(=O)CCCCCCCCCCCCCCC)COP(=O)([O-])OCC[N+](C)(C)C
- H2O (WATER; mnx:WATER), H2O, charge 0, SMILES [H]O[H]
- H(+) (MNXM1; mnx:PROTON), H, charge 1, SMILES [H+]
- phosphocholine (MNXM229; chebi:295975), C5H13NO4P, charge -1, SMILES C[N+](C)(C)CCOP(=O)([O-])[O-]
- 1-hexadecanoyl-2-(9Z-octadecenoyl)-sn-glycerol (MNXM32795; chebi:75466), C37H70O5, charge 0, SMILES CCCCCCCC/C=C\CCCCCCCC(=O)O[C@@H](CO)COC(=O)CCCCCCCCCCCCCCC

The same reaction in each source database:
- Rhea 78939: 1-hexadecanoyl-2-(9Z-octadecenoyl)-sn-glycero-3-phosphocholine + H2O = 1-hexadecanoyl-2-(9Z-octadecenoyl)-sn-glycerol + phosphocholine + H(+)
